Organism: Mus musculus
Source: miRTarBase
Content: experimentally tested microRNA to target interactions; genes are those of the organism named

Weak evidence from HITS-CLIP聽, PMID 24038734 (1):
Cd36

microRNA: hsa-miR-448
